L-proline biosynthesis in Saccharophagus degradans (strain 2-40 / ATCC 43961 / DSM 17024)

Class: Amino-acid biosynthesis

Sub-pathway: L-glutamate 5-semialdehyde from L-glutamate
Step 1 of 2: Glutamate 5-kinase, gene proB (Sde_1011), UniProt Q21M06, EC 2.7.2.11
  L-glutamate + ATP = L-glutamyl 5-phosphate + ADP [RHEA:14877]
  Location: Cytoplasm
  Evidence for the pathway: by sequence model
Step 2 of 2: Gamma-glutamyl phosphate reductase, gene proA (Sde_3345), UniProt Q21FC9, EC 1.2.1.41
  L-glutamate 5-semialdehyde + phosphate + NADP(+) = L-glutamyl 5-phosphate + NADPH + H(+) [RHEA:19541]
  Location: Cytoplasm
  Function: Catalyzes the NADPH-dependent reduction of L-glutamate 5-phosphate into L-glutamate 5-semialdehyde and phosphate. The product spontaneously undergoes cyclization to form 1-pyrroline-5-carboxylate.
  Evidence for the pathway: by sequence model
